A drug

## Properties
* Formula: C8H11NO3. HCl
* Exact mass: 205.0506
* Mol weight: 205.64

## Efficacy
* Supplement (vitamin B6)

The drug described above: Pyridoxine hydrochloride (JP18/USP)
KEGG drug D02179
Also called: Hexa-betalin (TN)

## Classification
* Anatomical Therapeutic Chemical (ATC) classification > A ALIMENTARY TRACT AND METABOLISM > A11 VITAMINS > A11H OTHER PLAIN VITAMIN PREPARATIONS > A11HA Other plain vitamin preparations > A11HA02 Pyridoxine (vit B6)
* USP drug classification > Electrolytes/Minerals/Metals/Vitamins > Vitamins > Pyridoxine
* Therapeutic category of drugs in Japan > 3  Agents affecting metabolism > 31  Vitamins > 313  Vitamin B preparations > 3134  Vitamin B6 preparations
* Classification of Japanese OTC drugs > Nourishing tonics and health supplements > 37 Vitamin B6 based drugs
* Classification of Japanese OTC drugs > Nourishing tonics and health supplements > 42 Vitamin B1B6B12 based drugs
* Classification of Japanese OTC drugs > Nourishing tonics and health supplements > 43 Vitamin containing supplements
* Classification of Japanese OTC drugs > Agents for ophthalmologic use > 62 General eye drops
* Risk category of Japanese OTC drugs > Third-class OTC drugs > Inorganic and organic chemicals > Pyridoxine hydrochloride
* Drugs listed in the Japanese Pharmacopoeia > Chemicals

## Comment
* Coenzyme form of vitamin B6
* Therapeutic category: 3134
* ATC code: A11HA02
* Chemical structure group: DG00128
* Product (DG00128): D02179<JP/US>
* Product (mixture): D04901<JP> D04904<JP> D04911<JP> D04913<JP> D04917<JP> D04935<JP> D04937<JP> D07851<JP> D08830<JP> D10357<US>

## Cross-references
* CAS: 58-56-0
* PubChem: 7849240
* LigandBox: D02179
* NIKKAJI: J139.032E
